polysialic-acid O-acetyltransferase
Rhea reaction RHEA:11604

Enzyme classification: EC 2.3.1.136, polysialic-acid O-acetyltransferase
Equation: [N-acetyl-alpha-D-neuraminosyl-(2->8)](n) + n acetyl-CoA = [O(7),N-diacetyl-alpha-D-neuraminosyl-(2->8)](n) + n CoA
Participants:
- [N-acetyl-alpha-D-neuraminosyl-(2->8)](n): POLYMER:14315; formula H2O(C11H16NO8)n, charge (0)(-1)n; polymer of CHEBI:139252
- n x acetyl-CoA [acetyl-CoA(4−)]: CHEBI:57288; formula C23H34N7O17P3S, charge -4; SMILES CC(=O)SCCNC(=O)CCNC(=O)[C@H](O)C(C)(C)COP(=O)([O-])OP(=O)([O-])OC[C@H]1O[C@@H](n2cnc3c(N)ncnc32)[C@H](O)[C@@H]1OP(=O)([O-])[O-]
- [O(7),N-diacetyl-alpha-D-neuraminosyl-(2->8)](n): POLYMER:14316; formula H2O(C13H18NO9)n, charge (0)(-1)n; polymer of CHEBI:139285
- n x CoA [coenzyme A(4−)]: CHEBI:57287; formula C21H32N7O16P3S, charge -4; SMILES CC(C)(COP(=O)([O-])OP(=O)([O-])OC[C@H]1O[C@@H](n2cnc3c(N)ncnc32)[C@H](O)[C@@H]1OP(=O)([O-])[O-])[C@@H](O)C(=O)NCCC(=O)NCCS
Status: approved, chemically balanced.
Gene Ontology function: GO:0050208 polysialic-acid O-acetyltransferase activity
Cross-references: MetaCyc POLYSIALIC-ACID-O-ACETYLTRANSFERASE-RXN; KEGG R04484

Enzymes curated in Swiss-Prot (1 proteins, 1 organisms):
- Escherichia coli O1:K1 / APEC: neuO, Polysialic acid O-acetyltransferase (A1ADJ6; experimental; PMID:15809431, PMID:17519228)

Literature: PMID:15809431, PMID:21390252, PMID:17519228
